Evolutionarily conserved signaling pathways
The Mosquito Immune System and the Life of Dengue Virus: What We Know and Do Not Know. Debica Mukherjee, et al. Pathogens. 2019 Jun;8(2):77. PMC6631187, F2

Evolutionarily conserved signaling pathways. Toll pathway: The virus is recognized by an unknown cytoplasmic receptor. Cytokine pro-spleatzle is cleaved to active cytokine spleatzle and binds to the Toll receptor. Adaptor proteins are recruited to the Toll receptor. A negative regulator of cactus degrades and a free Rel1 dimer translocates to the nucleus. The Rel1 dimer acts as a transcription factor for Toll regulated genes and produces antimicrobial peptides (AMPs) (cecropin and defensin). IMD pathway: The virus binds to a transmembrane receptor of the cell and splits the pathway into two segments. One segment activates the JNK pathway and phosphorylates Rel2. Another segment recruits IMD and other adaptor proteins {Immune deficiency (IMD), fas-associated death domain (FADD) and death related ced-3/Nedd2-like protein (DREDD)} to cleave the C-terminal phosphorylated domain of Rel2.11. Cleaved Rel2 translocates to the nucleus and transcribes AMPs and a secretory protein, Vago. JAK/STAT pathway: This pathway is activated either by cytokine-like secretory protein from an infected cell or by the conserved JAK-STAT ligand Upd. Vago is secreted from nearby infected cells, binds to an unknown receptor, and recruits hopscotch (HOP) kinase. Similarly, Dome receptors bind Upd and receptor phosphorylation occurs through HOP kinase. The phosphorylated receptor is a docking site for STAT. STAT phosphorylation leads to dimerization. STAT dimer translocates to the nucleus and transcribes JAK/STAT-regulated genes and dengue virus restriction factor (DVRF).
